Branched-alpha-1-6-mannans (cpd36989) in ModelSEED biochemistry

formula C42H70O36R2, charge 0; SMILES *O[C@@H]1O[C@H](CO[C@@H]2O[C@H](CO[C@@H]3O[C@H](CO[C@@H]4O[C@H](CO)[C@@H](O*)[C@H](O)[C@@H]4O)[C@@H](O)[C@H](O)[C@@H]3O)[C@@H](O)[C@H](O)[C@@H]2O[C@@H]2O[C@H](CO)[C@@H](O)[C@H](O)[C@@H]2O[C@@H]2O[C@H](CO)[C@@H](O)[C@H](O[C@@H]3O[C@H](CO)[C@@H](O)[C@H](O)[C@@H]3O)[C@@H]2O)[C@@H](O)[C@H](O)[C@@H]1O

Synonyms: S. cerevisiae mannan (simplified)

MetaCyc Branched-alpha-1-6-mannans

Consumed in:
- 3 H2O + Branched-alpha-1-6-mannans <=> 3 D-Mannose + Unbranched-1-6-Mannan (rxn41678, EC 3.2.1.77)
- H2O + Branched-alpha-1-6-mannans <=> 3-O-alpha-D-Mannopyranosyl-alpha-D-mannopyranose + Branched-truncated-alpha-1-6-mannans (rxn43258, EC 3.2.1.198)